Pyridoxal 5'-phosphate biosynthesis in Shouchella clausii (strain KSM-K16) (Alkalihalobacillus clausii)

Class: Cofactor biosynthesis

Member: Pyridoxal 5'-phosphate synthase subunit PdxS, gene pdxS (ABC0451), UniProt Q5WKW2, EC 4.3.3.6
  aldehydo-D-ribose 5-phosphate + D-glyceraldehyde 3-phosphate + L-glutamine = pyridoxal 5'-phosphate + L-glutamate + phosphate + 3 H2O + H(+) [RHEA:31507]
  Evidence for the pathway: by sequence model
Member: Pyridoxal 5'-phosphate synthase subunit PdxT, gene pdxT (ABC0452), UniProt Q5WKW1, EC 4.3.3.6, 3.5.1.2
  aldehydo-D-ribose 5-phosphate + D-glyceraldehyde 3-phosphate + L-glutamine = pyridoxal 5'-phosphate + L-glutamate + phosphate + 3 H2O + H(+) [RHEA:31507]
  L-glutamine + H2O = L-glutamate + NH4(+) [RHEA:15889]
  Evidence for the pathway: by sequence model
